Caption: Overview of metabolic pathways emanating from RubP by Rubisco activity. Upon carboxylation, 3-phosphoglycerate (3-PGA) molecules are formed from C1−C2 and C3−C5 of RuBP. Upon oxygenation, one 3-PGA molecule is formed from C3−C5 of RubP, and up to one-half 3-PGA is formed via the photorespiration pathway through the peroxisome and mitochondrion. The color coding of hydrogen atoms tracks the biochemical origins of hydrogens at C3 of 3-PGA, which give rise to the isotopomer signal encoded in the colored C6H2 group of glucose.
Paper: Detecting long-term metabolic shifts using isotopomers: CO2-driven suppression of photorespiration in C3 plants over the 20th century. Ina Ehlers, et al. Proc Natl Acad Sci U S A. 2015 Dec 22;112(51):15585-15590. PMC4697390, F1
Pathway figure: Overview of metabolic pathways emanating from RubP by Rubisco activity
